A KEGG ortholog group

[Reactions catalysed]
GDP-D-mannose + G13356 <=> GDP + G13357 (R13393)

[Pathways]
Glycosylphosphatidylinositol (GPI)-anchor biosynthesis (map00563)
Metabolic pathways (map01100)

Name of this ortholog: alpha1,3-mannosyltransferase
KEGG ortholog K27886
Symbol: CLPA
EC: 2.4.1.-
